Organism: Homo sapiens

Ligands in cell-cell communication lists:
- TNC (Tenascin): listed by ICELLNET v2; Cell adhesion; PMID 9314546

Receptor: ITGB3+ITGAV